GOLGA8EP (Homo sapiens): relations recorded in Comparative Toxicogenomics Database
This database curates links between chemicals and genes. Its gene-to-gene pairs are inferred by rule, often only because both genes are linked to the same chemical, so the cited papers may not show a direct effect.

GOLGA8EP has its expression controlled by INS [PMID 28628672].
GOLGA8EP is affected by 3-isobutyl-1-methyl-7H-xanthine [PMID 28628672]; 4,4'-sulfonyldiphenol [PMID 28628672]; dexamethasone [PMID 28628672]; indometacin [PMID 28628672]; silicon dioxide [PMID 23806026].